Regulon: HexR regulon
Organism: Shewanella denitrificans OS217
Source: RegPrecise 3
Regulator type: Transcription factor
Regulation mode: repressor (activator)
Size: 17 genes in 12 operons
Method: comparative genomics reconstruction; positions are relative to the first gene's start codon
Biological process: Central carbohydrate metabolism
Effector: 2-keto-3-deoxy-6-phosphogluconate
Regulator family: RpiR
Regulator locus tag: Sden_2080
Regulog: HexR - Shewanellaceae

Regulated operons:
- gapA2. Site: TGGTAATTTTACAACTA at -63 (score 4.4). Genes: gapA2 (Sden_1791): glyceraldehyde-3-phosphate dehydrogenase, type I.
- nupC. Site: TTGCAATTATTTTTCAT at -148 (score 4.2). Genes: nupC (Sden_1023): nucleoside transporter, NupC family.
- aceB-aceA. Site: TTGTAATTTTAGTACGG at -303 (score 4.5). Genes: aceB (Sden_1245): Malate synthase (EC 2.3.3.9); aceA (Sden_1246): Isocitrate lyase (EC 4.1.3.1).
- hexR. Site: TTGTAATATAACAACAG at -249 (score 5). Genes: hexR (Sden_2080): Central carbohydrate metabolism transcription regulator HexR, RpiR family.
- zwf-pgl-edd-eda. Sites: TAGTTGTTTTATTACCT at -260 (score 4.2); CTGTTGTTATATTACAA at -88 (score 5). Genes: zwf (Sden_2079): Glucose-6-phosphate 1-dehydrogenase (EC 1.1.1.49); pgl (Sden_2078): 6-phosphogluconolactonase (EC 3.1.1.31), eukaryotic type; edd (Sden_2077): Phosphogluconate dehydratase (EC 4.2.1.12); eda (Sden_2076): 2-dehydro-3-deoxyphosphogluconate aldolase (EC 4.1.2.14).
- phk. Site: TCGTAATTAAATTACAA at -72 (score 5.3). Genes: phk (Sden_2731): Xylulose-5-phosphate phosphoketolase (EC 4.1.2.9).
- tal-pgi. Site: TGGTAATTTATTTACAA at -94 (score 5). Genes: tal (Sden_2734): transaldolase; pgi (Sden_2735): Glucose-6-phosphate isomerase (EC 5.3.1.9).
- ppsA. Site: TAGTAATAAAATTACAA at -112 (score 5.5). Genes: ppsA (Sden_2009): Phosphoenolpyruvate synthase (EC 2.7.9.2).
- gapB. Site: ATCTAATAAAATTACAT at -181 (score 5.1). Genes: gapB (Sden_1793): NADPH-dependent glyceraldehyde-3-phosphate dehydrogenase (EC 1.2.1.13).
- adhE. Site: CTGTAATTAAATTACAG at -136 (score 5.4). Genes: adhE (Sden_2000): Alcohol dehydrogenase (EC 1.1.1.1).
- cdd. Site: ATGTAATCAAACTAGAG at -150 (score 4.2). Genes: cdd (Sden_2288): cytidine deaminase.
- pykA. Site: TTGTAACTTTACTACAT at -163 (score 5). Genes: pykA (Sden_2081): Pyruvate kinase (EC 2.7.1.40).
